ORC complex (origin recognition complex)
Homo sapiens, CORUM

HsOrc2, HsOrc3, and HsOrc4 form a core upon which the ordered assembly of HsOrc5 and HsOrc1 takes place. HsOrc6 appears to be the most weakly bound subunit in the complex.

Functions: DNA replication origin binding; ATP binding; chromosome; pre-replicative complex assembly involved in nuclear cell cycle DNA replication
Cell line: HeLa cells
Purification: anti bait coimmunoprecipitation
Reference: PMID 11323433

Subunits (6):
- ORC4 (origin recognition complex subunit 4): Origin recognition complex subunit 4
- ORC3 (origin recognition complex subunit 3): Origin recognition complex subunit 3
- ORC2 (origin recognition complex subunit 2): Origin recognition complex subunit 2
- ORC5 (origin recognition complex subunit 5): Origin recognition complex subunit 5
- ORC1 (origin recognition complex subunit 1): Origin recognition complex subunit 1
- ORC6 (origin recognition complex subunit 6): Origin recognition complex subunit 6
